Reaction: Anilide (MNXM729507) + H2O (WATER) = Carboxylate (MNXM739615) + aniline (MNXM741)
Not balanced or not checked.
Compounds:
- Anilide (MNXM729507; keggC:C01402), C7H6NO*, charge 0, SMILES [*]C(=O)NC1=CC=CC=C1
- H2O (WATER; mnx:WATER), H2O, charge 0, SMILES [H]O[H]
- Carboxylate (MNXM739615; keggC:C00060), CO2*, charge -1, SMILES [*]C(=O)[O-]
- aniline (MNXM741; chebi:17296), C6H7N, charge 0, SMILES NC1=CC=CC=C1

The same reaction in each source database:
- KEGG: Anilide + H2O <=> Carboxylate + Aniline

Names: anilide amidohydrolase; aryl-acylamidase
EC numbers: 3.5.1.13 (aryl-acylamidase)
Source identifiers: KEGG R01862
MetaNetX MNXR147454
